Immunological Phenomena with miRNA: Overview of the signalling processes involved in DM-related cardiac inflammation
MicroRNA: unveiling novel mechanistic and theranostic pathways in diabetic cardiomyopathy. Akash De, et al. Front Pharmacol. 2025;16(NA). PMC12325205, F3

Immunological Phenomena with miRNA: Overview of the signalling processes involved in DM-related cardiac inflammation. Enhanced leukocyte migration in the myocardium is a feature of DM. Pathological stressors such as high blood sugar, high cholesterol, increased RAAS, and AGEs cause leukocytes to secrete pro-inflammatory chemicals, adhesion molecules, and DAMPs. Additionally, these catalysts cause endothelial dysfunction brought on by ROS, which aids in heart remodelling. Pro-inflammatory cytokines are secreted, and when they bind to receptors, including the TLR-4-MyD88 complex, RAGE, and IL-1R, they initiate intracellular signalling cascades. Inflammatory cytokines and the NLRP3 inflammasome are transcriptionally upregulated due to the activation of NF-κB by these pathways. Inflammasome assembly follows the activation of NF-κB and oxidative stress, which trigger the maturation of IL-1β and IL-18 and the induction of pyroptosis

Possible Homo sapiens genes, matched automatically to the figure's text: TLR4, MYD88, NLRP3, TXNIP
